Reaction: Glycolate <-> Glycolate (SABIO-RK)

Mus musculus: enzyme, Slc16a1 (P53986). Source: The kinetics, substrate and inhibitor specificity of the lactate transporter of Ehrlich-Lettre tumour cells studied with the intracellular pH indicator BCECF (PMID 7818477).
  Glycolate => Glycolate; tissue Ehrlich ascites tumor cell; pH 7.4, 25 °C; Km(Glycolate) 0.0146 ± 0.00146 M, Vmax 0.00046 ± 2.95e-05 M s^-1, rate const. 0.00085 ± 6.667e-05 s^-1
Rattus norvegicus: enzyme, Slc16a1 (P53987). Source: The kinetics, substrate, and inhibitor specificity of the monocarboxylate (lactate) transporter of rat liver cells determined using the fluorescent intracellular pH indicator, 2',7'-bis(carboxyethyl)-5(6)-carboxyfluorescein (PMID 8557697).
  Glycolate => Glycolate; tissue hepatocyte; rate law Michaelis-Menten; pH 7.4, 25 °C; Vmax 0.0003683 to 0.0004683 M s^-1, Km(Glycolate) 0.0065 to 0.0077 M